selenoh (ZFIN:ZDB-GENE-030411-2)
Organism: Danio rerio
Type: Gene Ontology causal activity model

Annotated activities:
- selenoh acts causally upstream of or within cell redox homeostasis [mutant phenotype: PMID 27588899]
- selenoh acts causally upstream of or within animal organ development [mutant phenotype: PMID 27588899]
- selenoh acts causally upstream of or within digestive tract development [mutant phenotype: PMID 27588899]
- selenoh acts causally upstream of or within liver development [mutant phenotype: PMID 27588899]
- selenoh acts causally upstream of or within pancreas development [mutant phenotype: PMID 27588899]